Automatic matches of the figure's words to Homo sapiens gene names (unchecked): CTNNB1, YAP1, LATS1, LATS2, GSK3B, APC, BTRC, VGLL4, TBX5

Caption: Model of Wnt and Hippo signaling network that either promotes or inhibits Wnt signaling through cytoplasmic and nuclear interactions of the two pathways. Major regulators of Hippo signaling are cell-cell adhesion via cadherin-based adherens junctions [e.g., through alpha-catenin (αCAT)] and via tight junctions to integrate cell density. Canonical Wnt signaling is initiated through binding of Wnt ligands to Frizzled receptors. In both Wnt/beta-catenin (BCAT) and Hippo/YAP1 pathways, phosphorylation (red circles) at specific sites by GSK3B and LATS1/2, respectively, target BCAT and YAP1 for BTRC-mediated degradation. Several signaling components are utilized to mediate Wnt-Hippo signaling coordination: e.g., BCAT, YAP1, WWC3 (WWC), DVL, and AXIN interact with components of the other signaling pathway. Another shared component is the destruction pathway BTRC (also known as E3-ubiquitin ligase β-TrCP). YAP/WWTR1 can be essential components of the BCAT destruction complex by interacting with AXIN (). Thereby, Wnt signaling also can regulate Hippo/YAP1 signaling since YAP1 is sequestered through AXIN in this destruction complex and is released upon WNT signaling activation. Both BCAT degradation and YAP1 degradation can be mediated through BTRC. In the nucleus several complexes exist that contain components of both pathways suggesting cooperation of Wnt and Hippo signaling upon Wnt activation.
Paper: Reaping Wnt after calming Hippo: Wnt and Hippo signaling cross paths in lung cancer. Thomas Andl, et al. J Thorac Dis. 2017 Nov;9(11):4174-4179. PMC5720977, Figure 1
Pathway figure: Wnt and Hippo signaling network that either promotes or inhibits Wnt signaling through cytoplasmic and nuclear interactions of the two pathways
